ANGPTL4: innate immunity interactions
Curated in InnateDB. Organism: Homo sapiens.

CEBPD interacts with ANGPTL4 (physical association; ANGPTL4 dna). chromatin immunoprecipitation assay, epithelial cell, embryonic kidney cell line, PMID 25889814
HIF1A interacts with ANGPTL4 (physical association; ANGPTL4 dna). chromatin immunoprecipitation assay, epithelial cell, embryonic kidney cell line, PMID 25889814